Pathway figure: Molecular mechanisms used by members of the HECT E3 ubiquitin ligases to regulate Wnt, TGFB and Notch signaling pathways
Paper: HECT E3 ubiquitin ligases – emerging insights into their biological roles and disease relevance. Yaya Wang, et al. J Cell Sci. 2020 Apr 1;133(7):jcs228072. PMC7157599, F3
Candidate Homo sapiens genes, from OCR of the figure and alias matching: SMURF1, HUWE1, SMAD7, WWP1, ITCH, SMURF2, NEDD4L, SMAD2, SMAD3, APC, CTNNB1, NEDD4, UBR5, WWP2

Caption: Molecular mechanisms used by members of the HECT E3 ubiquitin ligases to regulate Wnt, TGF-β and Notch signaling pathways. HUWE1, NEDD4L, ITCH, SMURF1, SMURF2 and HECTD1 downregulate Wnt signaling pathway either through mediating the ubiquitylation of Dvl or of Axin proteins. Conversely, UBR5 activates Wnt signaling by regulating the ubiquitylation of β-catenin, which results in enhanced β-catenin stability, as well as that of Groucho/TLE proteins, which inactivates this transcription repressor. SMURF1, SMURF2, WWP1 and NEDD4L E3 ubiquitin ligases suppress TGF-β signaling through promoting the ubiquitylation of Smad family members including Smad2, Smad3 and Smad7. In contrast, UBR5 upregulates TGF-β signaling by ubiquitylating Smad2 and Smad7. ITCH, NEDD4 and WWP2 inhibit Notch signaling by ubiquitylating Deltex (also known as DTX1), an E3 ubiquitin ligase that positively regulates Notch signaling, and targeting Deltex and Notch for proteosomal degradation. NEDD4, ITCH, WWP2 and UBR5 also inhibit the Notch signaling pathway by targeting Notch-like receptors GLP-1 and LIN-12 in C. elegans for degradation or inactivation.
